D-arabinitol dehydrogenase (NADP(+))
Rhea reaction RHEA:21276

Enzyme classification: EC 1.1.1.287, D-arabinitol dehydrogenase (NADP(+))
Equation: D-arabinitol + NADP(+) = D-xylulose + NADPH + H(+)
Left side:
- D-arabinitol: CHEBI:18333; formula C5H12O5, charge 0; SMILES OC[C@@H](O)C(O)[C@H](O)CO
- NADP(+) [NADP(3−)]: CHEBI:58349; formula C21H25N7O17P3, charge -3; SMILES NC(=O)c1ccc[n+]([C@@H]2O[C@H](COP(=O)([O-])OP(=O)([O-])OC[C@H]3O[C@@H](n4cnc5c(N)ncnc54)[C@H](OP(=O)([O-])[O-])[C@@H]3O)[C@@H](O)[C@H]2O)c1
Right side:
- D-xylulose: CHEBI:17140; formula C5H10O5, charge 0; SMILES O=C(CO)[C@@H](O)[C@H](O)CO
- NADPH [NADPH(4−)]: CHEBI:57783; formula C21H26N7O17P3, charge -4; SMILES NC(=O)C1=CN([C@@H]2O[C@H](COP(=O)([O-])OP(=O)([O-])OC[C@H]3O[C@@H](n4cnc5c(N)ncnc54)[C@H](OP(=O)([O-])[O-])[C@@H]3O)[C@@H](O)[C@H]2O)C=CC1
- H(+) [hydron]: CHEBI:15378; formula H, charge 1; SMILES [H+]
Reaction SMILES (left to right): OC[C@@H](O)C(O)[C@H](O)CO.NC(=O)C1=CC=C[N+]([C@@H]2O[C@H](COP(=O)([O-])OP(=O)([O-])OC[C@H]3O[C@@H](N4C=NC5=C4N=CN=C5N)[C@H](OP(=O)([O-])[O-])[C@@H]3O)[C@@H](O)[C@H]2O)=C1>>O=C(CO)[C@@H](O)[C@H](O)CO.NC(=O)C1=CN([C@@H]2O[C@H](COP(=O)([O-])OP(=O)([O-])OC[C@H]3O[C@@H](N4C=NC5=C4N=CN=C5N)[C@H](OP(=O)([O-])[O-])[C@@H]3O)[C@@H](O)[C@H]2O)C=CC1.[H+]
Status: approved, chemically balanced.
Gene Ontology function: GO:0033709 D-arabinitol dehydrogenase (NADP+) activity
Cross-references: KEGG R07143; MetaCyc RXN-7971

Enzymes curated in Swiss-Prot (1 proteins, 1 organisms):
- Uromyces fabae (Rust fungus): ARD1, D-arabinitol dehydrogenase 1 (Q4R0J7; experimental; PMID:15796718)

Literature: PMID:15796718
